Possible Homo sapiens genes, matched automatically to the figure's text: ATR

Caption: Carbon metabolism of Dehalococcoides mccartyi strain CBDB1 demonstrating the main routes of acetate utilization via acetyl-CoA, gluconeogenesis, and acetyl-CoA synthase/CO dehydrogenase (black arrows) and the diverging biosynthetic pathways (open arrows). Nε-lysine-acetylated proteins are indicated by red asterisks: A high acetylation abundance ratio is indicated by a large asterisk (see ), while multiple acetylation sites are denoted by two smaller asterisks () and less abundant acetylation by a single, small asterisk (). The incomplete Wood–Ljungdahl pathway displayed on the right is a source of C1 carriers, needed e.g., for the synthesis of methionine and serine, and might be strongly influenced by the availability of tetrahydrofolate (FH4). The locus tags of the enzymes annotated in the genome of strain CBDB1 are displayed. The ? signifies that enzymatic activity was demonstrated; however, to date, the corresponding enzyme has not been annotated [].
Paper: Changes of the Proteome and Acetylome during Transition into the Stationary Phase in the Organohalide-Respiring Dehalococcoides mccartyi Strain CBDB1. Franziska Greiner-Haas, et al. Microorganisms. 2021 Feb;9(2):365. PMC7918482, F2
Pathway figure: Changes of the Proteome and Acetylome during Transition into the Stationary Phase in the Organohalide-Respiring Dehalococcoides mccartyi Strain CBDB1
